Edetic Acid
Rattus norvegicus, Comparative Toxicogenomics Database, MeSH D004492

Edetic Acid affects the localization of protein:
- Dspp (PMID 23525114)

Edetic Acid results in decreased degradation of protein:
- Igfbp5 (PMID 8894652)

Edetic Acid affects the expression of mRNA:
- Mbp (PMID 22954530)

Interactions in context:
- Edetic Acid inhibits the reaction [Tetrachlorodibenzodioxin promotes the reaction [AHR protein binds to CYP1A1 enhancer]] (PMID 1322109)
- Butylated Hydroxytoluene inhibits the reaction [[ferrous sulfate co-treated with Edetic Acid] results in decreased activity of ATP2A1 protein] (PMID 12870653)
- dicarbine inhibits the reaction [[ferrous sulfate co-treated with Edetic Acid] results in decreased activity of ATP2A1 protein] (PMID 12870653)
- [ferrous sulfate co-treated with Edetic Acid] results in decreased activity of ATP2A1 protein (PMID 12870653)
- Edetic Acid promotes the reaction [Triiodothyronine results in increased expression of GH1 mRNA] (PMID 10720163)
- Edetic Acid inhibits the reaction [Calcium results in increased cleavage of SPTAN1 protein] (PMID 17069801)

Effects on cell and tissue processes:
- [[Selenium deficiency co-treated with T-2 Toxin] affects amine metabolic process] which results in decreased abundance of Edetic Acid, in Heart (PMID 38796086)
- Edetic Acid inhibits the reaction [alpha-Amino-3-hydroxy-5-methyl-4-isoxazolepropionic Acid affects cellular zinc ion homeostasis], in Pars Compacta, Intracellular Space (PMID 33400970)
- Diphenhydramine inhibits the reaction [[Sodium Citrate co-treated with Edetic Acid co-treated with Polysorbates co-treated with Sodium Chloride] results in increased leukocyte degranulation], in Skin, Mast Cells (PMID 7706905)
- Edetic Acid results in increased leukocyte degranulation, in Skin, Mast Cells (PMID 7706905)
- IL1RN protein promotes the reaction [[Sodium Citrate co-treated with Edetic Acid co-treated with Polysorbates co-treated with Sodium Chloride] results in increased leukocyte degranulation], in Skin, Mast Cells (PMID 7706905)
- [Sodium Citrate co-treated with Edetic Acid co-treated with Polysorbates co-treated with Sodium Chloride] results in increased leukocyte degranulation, in Skin, Mast Cells (PMID 7706905)
- 1,10-phenanthroline promotes the reaction [[Flavin Mononucleotide co-treated with Sodium Chloride co-treated with Edetic Acid co-treated with ammonium ferrous sulfate co-treated with NADP metabolite co-treated with Enzymes and Coenzymes] results in increased lipid oxidation] (PMID 106178)
- 1,10-phenanthroline promotes the reaction [[[Flavin Mononucleotide co-treated with Sodium Chloride co-treated with Edetic Acid co-treated with ammonium ferrous sulfate co-treated with NADP metabolite co-treated with Enzymes and Coenzymes] results in increased lipid oxidation] which results in increased abundance of Malondialdehyde] (PMID 106178)
- 2,2'-Dipyridyl promotes the reaction [[Flavin Mononucleotide co-treated with Sodium Chloride co-treated with Edetic Acid co-treated with ammonium ferrous sulfate co-treated with NADP metabolite co-treated with Enzymes and Coenzymes] results in increased lipid oxidation] (PMID 106178)
- 2,2'-Dipyridyl promotes the reaction [[[Flavin Mononucleotide co-treated with Sodium Chloride co-treated with Edetic Acid co-treated with ammonium ferrous sulfate co-treated with NADP metabolite co-treated with Enzymes and Coenzymes] results in increased lipid oxidation] which results in increased abundance of Malondialdehyde] (PMID 106178)
- 4-aminophenol inhibits the reaction [[Flavin Mononucleotide co-treated with Sodium Chloride co-treated with Edetic Acid co-treated with ammonium ferrous sulfate co-treated with NADP metabolite co-treated with Enzymes and Coenzymes] results in increased lipid oxidation] (PMID 106178)
- 4-aminophenol inhibits the reaction [[[Flavin Mononucleotide co-treated with Sodium Chloride co-treated with Edetic Acid co-treated with ammonium ferrous sulfate co-treated with NADP metabolite co-treated with Enzymes and Coenzymes] results in increased lipid oxidation] which results in increased abundance of Malondialdehyde] (PMID 106178)
- alpha-Tocopherol inhibits the reaction [[Flavin Mononucleotide co-treated with Sodium Chloride co-treated with Edetic Acid co-treated with ammonium ferrous sulfate co-treated with NADP metabolite co-treated with Enzymes and Coenzymes] results in increased lipid oxidation] (PMID 106178)
- alpha-Tocopherol inhibits the reaction [[[Flavin Mononucleotide co-treated with Sodium Chloride co-treated with Edetic Acid co-treated with ammonium ferrous sulfate co-treated with NADP metabolite co-treated with Enzymes and Coenzymes] results in increased lipid oxidation] which results in increased abundance of Malondialdehyde] (PMID 106178)
- Aminopyrine inhibits the reaction [[Flavin Mononucleotide co-treated with Sodium Chloride co-treated with Edetic Acid co-treated with ammonium ferrous sulfate co-treated with NADP metabolite co-treated with Enzymes and Coenzymes] results in increased lipid oxidation] (PMID 106178)
- Aminopyrine inhibits the reaction [[[Flavin Mononucleotide co-treated with Sodium Chloride co-treated with Edetic Acid co-treated with ammonium ferrous sulfate co-treated with NADP metabolite co-treated with Enzymes and Coenzymes] results in increased lipid oxidation] which results in increased abundance of Malondialdehyde] (PMID 106178)
- aniline inhibits the reaction [[Flavin Mononucleotide co-treated with Sodium Chloride co-treated with Edetic Acid co-treated with ammonium ferrous sulfate co-treated with NADP metabolite co-treated with Enzymes and Coenzymes] results in increased lipid oxidation] (PMID 106178)
- aniline inhibits the reaction [[[Flavin Mononucleotide co-treated with Sodium Chloride co-treated with Edetic Acid co-treated with ammonium ferrous sulfate co-treated with NADP metabolite co-treated with Enzymes and Coenzymes] results in increased lipid oxidation] which results in increased abundance of Malondialdehyde] (PMID 106178)
- Benzphetamine inhibits the reaction [[Flavin Mononucleotide co-treated with Sodium Chloride co-treated with Edetic Acid co-treated with ammonium ferrous sulfate co-treated with NADP metabolite co-treated with Enzymes and Coenzymes] results in increased lipid oxidation] (PMID 106178)
- Benzphetamine inhibits the reaction [[[Flavin Mononucleotide co-treated with Sodium Chloride co-treated with Edetic Acid co-treated with ammonium ferrous sulfate co-treated with NADP metabolite co-treated with Enzymes and Coenzymes] results in increased lipid oxidation] which results in increased abundance of Malondialdehyde] (PMID 106178)
- Cadmium Chloride inhibits the reaction [[Flavin Mononucleotide co-treated with Sodium Chloride co-treated with Edetic Acid co-treated with ammonium ferrous sulfate co-treated with NADP metabolite co-treated with Enzymes and Coenzymes] results in increased lipid oxidation] (PMID 106178)
- Cadmium Chloride inhibits the reaction [[[Flavin Mononucleotide co-treated with Sodium Chloride co-treated with Edetic Acid co-treated with ammonium ferrous sulfate co-treated with NADP metabolite co-treated with Enzymes and Coenzymes] results in increased lipid oxidation] which results in increased abundance of Malondialdehyde] (PMID 106178)
- Calcium Chloride inhibits the reaction [[Flavin Mononucleotide co-treated with Sodium Chloride co-treated with Edetic Acid co-treated with ammonium ferrous sulfate co-treated with NADP metabolite co-treated with Enzymes and Coenzymes] results in increased lipid oxidation] (PMID 106178)
- Calcium Chloride inhibits the reaction [[[Flavin Mononucleotide co-treated with Sodium Chloride co-treated with Edetic Acid co-treated with ammonium ferrous sulfate co-treated with NADP metabolite co-treated with Enzymes and Coenzymes] results in increased lipid oxidation] which results in increased abundance of Malondialdehyde] (PMID 106178)
- calomel inhibits the reaction [[Flavin Mononucleotide co-treated with Sodium Chloride co-treated with Edetic Acid co-treated with ammonium ferrous sulfate co-treated with NADP metabolite co-treated with Enzymes and Coenzymes] results in increased lipid oxidation] (PMID 106178)
- calomel inhibits the reaction [[[Flavin Mononucleotide co-treated with Sodium Chloride co-treated with Edetic Acid co-treated with ammonium ferrous sulfate co-treated with NADP metabolite co-treated with Enzymes and Coenzymes] results in increased lipid oxidation] which results in increased abundance of Malondialdehyde] (PMID 106178)
- catechol inhibits the reaction [[Flavin Mononucleotide co-treated with Sodium Chloride co-treated with Edetic Acid co-treated with ammonium ferrous sulfate co-treated with NADP metabolite co-treated with Enzymes and Coenzymes] results in increased lipid oxidation] (PMID 106178)
- catechol inhibits the reaction [[[Flavin Mononucleotide co-treated with Sodium Chloride co-treated with Edetic Acid co-treated with ammonium ferrous sulfate co-treated with NADP metabolite co-treated with Enzymes and Coenzymes] results in increased lipid oxidation] which results in increased abundance of Malondialdehyde] (PMID 106178)
- cobaltous chloride inhibits the reaction [[Flavin Mononucleotide co-treated with Sodium Chloride co-treated with Edetic Acid co-treated with ammonium ferrous sulfate co-treated with NADP metabolite co-treated with Enzymes and Coenzymes] results in increased lipid oxidation] (PMID 106178)
- cobaltous chloride inhibits the reaction [[[Flavin Mononucleotide co-treated with Sodium Chloride co-treated with Edetic Acid co-treated with ammonium ferrous sulfate co-treated with NADP metabolite co-treated with Enzymes and Coenzymes] results in increased lipid oxidation] which results in increased abundance of Malondialdehyde] (PMID 106178)
- cupric chloride inhibits the reaction [[Flavin Mononucleotide co-treated with Sodium Chloride co-treated with Edetic Acid co-treated with ammonium ferrous sulfate co-treated with NADP metabolite co-treated with Enzymes and Coenzymes] results in increased lipid oxidation] (PMID 106178)
- cupric chloride inhibits the reaction [[[Flavin Mononucleotide co-treated with Sodium Chloride co-treated with Edetic Acid co-treated with ammonium ferrous sulfate co-treated with NADP metabolite co-treated with Enzymes and Coenzymes] results in increased lipid oxidation] which results in increased abundance of Malondialdehyde] (PMID 106178)
- Dithiothreitol inhibits the reaction [[Flavin Mononucleotide co-treated with Sodium Chloride co-treated with Edetic Acid co-treated with ammonium ferrous sulfate co-treated with NADP metabolite co-treated with Enzymes and Coenzymes] results in increased lipid oxidation] (PMID 106178)
- Dithiothreitol inhibits the reaction [[[Flavin Mononucleotide co-treated with Sodium Chloride co-treated with Edetic Acid co-treated with ammonium ferrous sulfate co-treated with NADP metabolite co-treated with Enzymes and Coenzymes] results in increased lipid oxidation] which results in increased abundance of Malondialdehyde] (PMID 106178)
- [Flavin Mononucleotide co-treated with Sodium Chloride co-treated with Edetic Acid co-treated with ammonium ferrous sulfate co-treated with NADP metabolite co-treated with Enzymes and Coenzymes] results in increased lipid oxidation (PMID 106178)
- [[Flavin Mononucleotide co-treated with Sodium Chloride co-treated with Edetic Acid co-treated with ammonium ferrous sulfate co-treated with NADP metabolite co-treated with Enzymes and Coenzymes] results in increased lipid oxidation] which results in increased abundance of Malondialdehyde (PMID 106178)
- Imipramine inhibits the reaction [[Flavin Mononucleotide co-treated with Sodium Chloride co-treated with Edetic Acid co-treated with ammonium ferrous sulfate co-treated with NADP metabolite co-treated with Enzymes and Coenzymes] results in increased lipid oxidation] (PMID 106178)
- Imipramine inhibits the reaction [[[Flavin Mononucleotide co-treated with Sodium Chloride co-treated with Edetic Acid co-treated with ammonium ferrous sulfate co-treated with NADP metabolite co-treated with Enzymes and Coenzymes] results in increased lipid oxidation] which results in increased abundance of Malondialdehyde] (PMID 106178)
- manganese chloride inhibits the reaction [[Flavin Mononucleotide co-treated with Sodium Chloride co-treated with Edetic Acid co-treated with ammonium ferrous sulfate co-treated with NADP metabolite co-treated with Enzymes and Coenzymes] results in increased lipid oxidation] (PMID 106178)
- manganese chloride inhibits the reaction [[[Flavin Mononucleotide co-treated with Sodium Chloride co-treated with Edetic Acid co-treated with ammonium ferrous sulfate co-treated with NADP metabolite co-treated with Enzymes and Coenzymes] results in increased lipid oxidation] which results in increased abundance of Malondialdehyde] (PMID 106178)
- Mercuric Chloride inhibits the reaction [[Flavin Mononucleotide co-treated with Sodium Chloride co-treated with Edetic Acid co-treated with ammonium ferrous sulfate co-treated with NADP metabolite co-treated with Enzymes and Coenzymes] results in increased lipid oxidation] (PMID 106178)
- Mercuric Chloride inhibits the reaction [[[Flavin Mononucleotide co-treated with Sodium Chloride co-treated with Edetic Acid co-treated with ammonium ferrous sulfate co-treated with NADP metabolite co-treated with Enzymes and Coenzymes] results in increased lipid oxidation] which results in increased abundance of Malondialdehyde] (PMID 106178)
- methylaniline inhibits the reaction [[Flavin Mononucleotide co-treated with Sodium Chloride co-treated with Edetic Acid co-treated with ammonium ferrous sulfate co-treated with NADP metabolite co-treated with Enzymes and Coenzymes] results in increased lipid oxidation] (PMID 106178)
- methylaniline inhibits the reaction [[[Flavin Mononucleotide co-treated with Sodium Chloride co-treated with Edetic Acid co-treated with ammonium ferrous sulfate co-treated with NADP metabolite co-treated with Enzymes and Coenzymes] results in increased lipid oxidation] which results in increased abundance of Malondialdehyde] (PMID 106178)
- NADP inhibits the reaction [[Flavin Mononucleotide co-treated with Sodium Chloride co-treated with Edetic Acid co-treated with ammonium ferrous sulfate co-treated with NADP metabolite co-treated with Enzymes and Coenzymes] results in increased lipid oxidation] (PMID 106178)
- NADP inhibits the reaction [[[Flavin Mononucleotide co-treated with Sodium Chloride co-treated with Edetic Acid co-treated with ammonium ferrous sulfate co-treated with NADP metabolite co-treated with Enzymes and Coenzymes] results in increased lipid oxidation] which results in increased abundance of Malondialdehyde] (PMID 106178)
- p-Chloromercuribenzoic Acid inhibits the reaction [[Flavin Mononucleotide co-treated with Sodium Chloride co-treated with Edetic Acid co-treated with ammonium ferrous sulfate co-treated with NADP metabolite co-treated with Enzymes and Coenzymes] results in increased lipid oxidation] (PMID 106178)
- p-Chloromercuribenzoic Acid inhibits the reaction [[[Flavin Mononucleotide co-treated with Sodium Chloride co-treated with Edetic Acid co-treated with ammonium ferrous sulfate co-treated with NADP metabolite co-treated with Enzymes and Coenzymes] results in increased lipid oxidation] which results in increased abundance of Malondialdehyde] (PMID 106178)
- Proadifen inhibits the reaction [[Flavin Mononucleotide co-treated with Sodium Chloride co-treated with Edetic Acid co-treated with ammonium ferrous sulfate co-treated with NADP metabolite co-treated with Enzymes and Coenzymes] results in increased lipid oxidation] (PMID 106178)
- Proadifen inhibits the reaction [[[Flavin Mononucleotide co-treated with Sodium Chloride co-treated with Edetic Acid co-treated with ammonium ferrous sulfate co-treated with NADP metabolite co-treated with Enzymes and Coenzymes] results in increased lipid oxidation] which results in increased abundance of Malondialdehyde] (PMID 106178)
- stannous sulfate inhibits the reaction [[Flavin Mononucleotide co-treated with Sodium Chloride co-treated with Edetic Acid co-treated with ammonium ferrous sulfate co-treated with NADP metabolite co-treated with Enzymes and Coenzymes] results in increased lipid oxidation] (PMID 106178)
- stannous sulfate inhibits the reaction [[[Flavin Mononucleotide co-treated with Sodium Chloride co-treated with Edetic Acid co-treated with ammonium ferrous sulfate co-treated with NADP metabolite co-treated with Enzymes and Coenzymes] results in increased lipid oxidation] which results in increased abundance of Malondialdehyde] (PMID 106178)
- Thymol inhibits the reaction [[Flavin Mononucleotide co-treated with Sodium Chloride co-treated with Edetic Acid co-treated with ammonium ferrous sulfate co-treated with NADP metabolite co-treated with Enzymes and Coenzymes] results in increased lipid oxidation] (PMID 106178)
- Thymol inhibits the reaction [[[Flavin Mononucleotide co-treated with Sodium Chloride co-treated with Edetic Acid co-treated with ammonium ferrous sulfate co-treated with NADP metabolite co-treated with Enzymes and Coenzymes] results in increased lipid oxidation] which results in increased abundance of Malondialdehyde] (PMID 106178)
- Uranyl Nitrate inhibits the reaction [[Flavin Mononucleotide co-treated with Sodium Chloride co-treated with Edetic Acid co-treated with ammonium ferrous sulfate co-treated with NADP metabolite co-treated with Enzymes and Coenzymes] results in increased lipid oxidation] (PMID 106178)
- Uranyl Nitrate inhibits the reaction [[[Flavin Mononucleotide co-treated with Sodium Chloride co-treated with Edetic Acid co-treated with ammonium ferrous sulfate co-treated with NADP metabolite co-treated with Enzymes and Coenzymes] results in increased lipid oxidation] which results in increased abundance of Malondialdehyde] (PMID 106178)
- Edetic Acid inhibits the reaction [Asbestos, Serpentine results in increased membrane lipid catabolic process], in Lung, Pulmonary Alveoli, Macrophages (PMID 20702345)
- Edetic Acid promotes the reaction [Tetrachlorodibenzodioxin results in increased membrane lipid catabolic process], in Microsomes, Liver (PMID 3114917)
- Edetic Acid results in decreased membrane lipid catabolic process, in Brain (PMID 9644725)
- Edetic Acid inhibits the reaction [Oxidopamine results in increased positive regulation of neuron death], in Pars Compacta, Dopaminergic Neurons (PMID 34958835)
- Edetic Acid inhibits the reaction [[alpha-Amino-3-hydroxy-5-methyl-4-isoxazolepropionic Acid affects reactive oxygen species metabolic process] which results in increased abundance of Reactive Oxygen Species], in Pars Compacta, Intracellular Space (PMID 36775207)
- Edetic Acid inhibits the reaction [[alpha-Amino-3-hydroxy-5-methyl-4-isoxazolepropionic Acid affects zinc ion homeostasis] which results in increased abundance of Zinc], in Pars Compacta (PMID 36775207)
